N-Acylethanolamines (cpd27580) in ModelSEED biochemistry

formula C3H6NO2R, charge 0; SMILES *C(=O)NCCO

Synonyms: an N-acylethanolamine; an ethanolamide

MetaCyc N-Acylethanolamines

Formed in:
- H2O + N-Acylphosphatidylethanolamines <=> DIACYLGLYCEROL-PYROPHOSPHATE + N-Acylethanolamines (rxn22399, EC 3.1.4.54)
- H2O + N-Acylphosphatidylethanolamines <=> H+ + L-PHOSPHATIDATE + N-Acylethanolamines (rxn41277, EC 3.1.4.54)
- H2O + a 2-lyso-(N-acyl)ethanolamine plasmalogen <=> H+ + N-Acylethanolamines + 1-Alkenyl-phosphoglycerol (rxn57932)
- H2O + an N-(acyl)ethanolamine plasmalogen <=> H+ + N-Acylethanolamines + a 2-acyl-1-Z-alk-1-enyl-sn-glycerol 3-phosphoate (rxn59542)
- H2O + N-acyl-sn-glycero-3-phosphoethanolamine <=> H+ + Glycerol-3-phosphate + N-Acylethanolamines (rxn59999)